EC 1.10.3.5: 3-hydroxyanthranilate oxidase (BRENDA)
Synonyms: 3-hydroxyanthranilic acid dioxygenase, 3-hydroxyanthranilic acid oxidase, 3HAO, o-aminophenol:O2 oxidoreductase, phenoxazine-synthetase

Morgan, L.R.; Weimorts, D.M.; Aubert, C.C. Oxidation of 3-hydroxyanthranilic acid by a soluble liver fraction from poikilothermic vertebrates (1965), Biochim. Biophys. Acta, 100, 393-402.
Organisms: Alligator mississippiensis, Amphiuma means, Chelydra serpentina, Felis catus, Pseudemys concinna floridana, Rattus norvegicus, Streptomyces antibioticus, Rhinella marina, Terrapene carolina, Trachemys scripta
Protein: american alligator [Alligator mississippiensis]; salamander, two-toad amphiuma [Amphiuma means]; snapping turtle [Chelydra serpentina]; cat [Felis catus]; turtle, red-eared slider [Pseudemys concinna floridana]; cane toad [Rhinella marina]; eastern box turtle [Terrapene carolina]; turtle, florida cooter [Trachemys scripta]
Natural substrates and products: 2 3-hydroxyanthranilic acid + 2 O2 -> 2-amino-2H-phenoxazin-3-one-1,9-dicarboxylic acid + 2 H2O2 [Rattus norvegicus]
Substrates and products: 2 3-hydroxyanthranilic acid + 2 O2 -> 2-amino-2H-phenoxazin-3-one-1,9-dicarboxylic acid + 2 H2O2 [Felis catus, Rhinella marina, Streptomyces antibioticus, Trachemys scripta, Alligator mississippiensis, Amphiuma means, Chelydra serpentina, Pseudemys concinna floridana, Terrapene carolina]; 3-hydroxy-4-methylanthranilic acid + O2 -> actinocin [Rattus norvegicus, Streptomyces antibioticus]; 3-hydroxy-L-kynurenine + O2 -> (2S)-2-amino-4-(6-imino-5-oxocyclohexa-1,3-dien-1yl)-4-oxo-butanoic acid + H2O2 [Rattus norvegicus]; ethyl-3-hydroxyanthranilate + O2 -> ? [Rattus norvegicus]; 2-amino-3-hydroxytoluene is no substrate [Rattus norvegicus]; o-aminophenol + O2 -> phenoxazinone + H2O2 [Rattus norvegicus]
Inhibitors (-): alpha,alpha'-dipyridyl [Rattus norvegicus]; CN- [Rattus norvegicus]; Dopa [Rattus norvegicus]; EDTA [Rattus norvegicus]; Fe2+ [Rattus norvegicus]; N3- [Rattus norvegicus]
Specific activity: 1.141 µmol/min/mg [Rattus norvegicus]
Source tissue: liver [Rattus norvegicus, Felis catus]
pH optimum: 7.2-7.4 [Rattus norvegicus]
pH range: 6.5-8.5 [Rattus norvegicus]
Storage: -20°C, can be stored for several months with no detectable inactivation [Rattus norvegicus]; 20°C, shows little loss of activity at room temperature [Rattus norvegicus]
Names used: o-aminophenol:O2 oxidoreductase [Streptomyces antibioticus]; phenoxazine-synthetase [Streptomyces antibioticus]

Nair, P.M. Regulation of nuclear 3-hydroxyanthranilic acid oxidase by guanine (1972), Arch. Biochem. Biophys., 153, 139-146.
Organisms: Gallus sp., Mus musculus, Ovis aries, Rattus norvegicus, Streptomyces antibioticus, Trametes coccinea, Spinacia oleracea
Protein: chicken [Gallus sp.]; mouse, Swiss mice [Mus musculus]; sheep [Ovis aries]; spinach [Spinacia oleracea]
Natural substrates and products: 3-hydroxyanthranilic acid + O2 -> 2-amino-2H-isophenoxazine-3-one-1,9-dicarboxylic acid + H2O2 (product: cinnabarinic acid, oxidative dimerization) [Spinacia oleracea, Streptomyces antibioticus, Trametes coccinea]
Substrates and products: 2 3-hydroxyanthranilic acid + 2 O2 -> 2-amino-2H-phenoxazin-3-one-1,9-dicarboxylic acid + 2 H2O2 [Mus musculus, Rattus norvegicus, Ovis aries, Spinacia oleracea, Streptomyces antibioticus, Gallus sp., Trametes coccinea]
Inhibitors (-): adenine [Gallus sp., Mus musculus, Ovis aries, Rattus norvegicus]; ATP (8% inhibition) [Rattus norvegicus]; CTP (16% inhibition) [Rattus norvegicus]; cytosine [Gallus sp., Mus musculus, Ovis aries, Rattus norvegicus]; dATP (4% inhibition) [Rattus norvegicus]; dCTP (20% inhibition) [Rattus norvegicus]; dGTP (24% inhibition) [Rattus norvegicus]; GTP (20% inhibition) [Rattus norvegicus]; guanine [Gallus sp., Mus musculus, Ovis aries, Rattus norvegicus]; Uracil [Rattus norvegicus]
Specific activity: 0.03 µmol/min/mg (thymus tissue, 0.008 M substrate) [Rattus norvegicus]; 0.034 µmol/min/mg (thymus tissue, 0.001 M substrate) [Rattus norvegicus]; 0.037 µmol/min/mg (spleen tissue, 0.001 M substrate) [Rattus norvegicus]; 0.047 µmol/min/mg (thymus tissue, 0.004 M substrate) [Rattus norvegicus]; 0.07 µmol/min/mg (regenerating liver) [Rattus norvegicus]; 0.134 µmol/min/mg (kidney tissue, 0.001 M substrate) [Rattus norvegicus]; 0.16 µmol/min/mg [Mus musculus]; 0.185 µmol/min/mg [Gallus sp.]; 0.212 µmol/min/mg (female) [Rattus norvegicus]; 0.24 µmol/min/mg [Ovis aries]; 0.25 µmol/min/mg (liver tissue) [Rattus norvegicus]; 0.264 µmol/min/mg (male) [Rattus norvegicus]
Source tissue: kidney [Rattus norvegicus]; leaf [Spinacia oleracea]; liver [Mus musculus, Rattus norvegicus, Ovis aries, Gallus sp.]; spleen [Rattus norvegicus]; thymus [Rattus norvegicus]

Parli, C.J.; Krieter, P.; Schmidt, B. Metabolism of 6-chlorotryptophan to 4-chloro-3-hydroxyanthranilic acid: a potent inhibitor of 3-hydroxyanthranilic acid oxidase (1980), Arch. Biochem. Biophys., 203, 161-166.
Organisms: Cavia porcellus, Rattus norvegicus, Rattus norvegicus Wistar
Protein: guinea pig [Cavia porcellus]; Wistar [Rattus norvegicus, Rattus norvegicus Wistar]
Substrates and products: 2 3-hydroxyanthranilic acid + 2 O2 -> 2-amino-2H-phenoxazin-3-one-1,9-dicarboxylic acid + 2 H2O2 [Cavia porcellus, Rattus norvegicus, Rattus norvegicus Wistar]; 3-hydroxy-L-kynurenine + O2 -> (2S)-2-amino-4-(6-imino-5-oxocyclohexa-1,3-dien-1yl)-4-oxo-butanoic acid + H2O2 [Rattus norvegicus, Rattus norvegicus Wistar]
Inhibitors (-): 4-Chloro-3-hydroxyanthranilate (irreversible inhibition) [Cavia porcellus, Rattus norvegicus]
Source tissue: kidney [Cavia porcellus, Rattus norvegicus]; liver [Cavia porcellus, Rattus norvegicus]

Cook, J.S.; Pogson, C.I. Tryptophan and glucose metabolism in rat liver cells. The effects of DL-6-chlorotryptophan, 4-chloro-3-hydroxyanthranilate and pyrazinamide (1983), Biochem. J., 214, 511-516.
Organisms: Rattus norvegicus, Rattus norvegicus Sprague-Dawley
Protein: Sprague-Dawley [Rattus norvegicus, Rattus norvegicus Sprague-Dawley]
Substrates and products: 2 3-hydroxyanthranilic acid + 2 O2 -> 2-amino-2H-phenoxazin-3-one-1,9-dicarboxylic acid + 2 H2O2 [Rattus norvegicus, Rattus norvegicus Sprague-Dawley]
Inhibitors (-): 4-Chloro-3-hydroxyanthranilate [Rattus norvegicus]
Source tissue: liver [Rattus norvegicus]

Brown, O.R.; Draczynska-Lusiak, B. Oxygen activation and inactivation of quinolinate-producing and iron-requiring 3-hydroxyanthranilic acid oxidase: A role in hyperbaric oxygen-induced convulsions? (1995), Redox Rep., 1, 383-385.
Organisms: Homo sapiens, Rattus norvegicus
Protein: human [Homo sapiens]
Substrates and products: 2 3-hydroxyanthranilic acid + 2 O2 -> 2-amino-2H-phenoxazin-3-one-1,9-dicarboxylic acid + 2 H2O2 [Homo sapiens, Rattus norvegicus]
Activators (+): O2 (breathing oxygen at pressures above atmosphere) [Rattus norvegicus]
Source tissue: brain [Homo sapiens, Rattus norvegicus]

Dang, Y.; Xia, C.; Brown, O.R. Effects of oxygen on 3-hydroxyanthranilate oxidase of the kynurenine pathway (1998), Free Radic. Biol. Med., 25, 1033-1043.
Organisms: Bos taurus, Felis catus, Homo sapiens, Oncorhynchus mykiss, Rattus norvegicus, Rattus norvegicus Sprague-Dawley
Protein: beef, cow, calf [Bos taurus]; human [Homo sapiens]; rainbow trout [Oncorhynchus mykiss]; Sprague-Dawley [Rattus norvegicus, Rattus norvegicus Sprague-Dawley]
Substrates and products: 2 3-hydroxyanthranilic acid + 2 O2 -> 2-amino-2H-phenoxazin-3-one-1,9-dicarboxylic acid + 2 H2O2 [Homo sapiens, Rattus norvegicus, Bos taurus, Felis catus, Oncorhynchus mykiss, Rattus norvegicus Sprague-Dawley]
Metals and ions: Fe2+ (required for activation) [Rattus norvegicus, Bos taurus, Felis catus, Oncorhynchus mykiss]
KM: 0.014 mM for 3-Hydroxyanthranilate (air used as source of oxygen) [Rattus norvegicus]; 0.05 mM for 3-Hydroxyanthranilate [Rattus norvegicus]; 0.26 mM for O2 [Rattus norvegicus]
Specific activity: 0.22 µmol/min/mg [Rattus norvegicus]
Source tissue: brain [Homo sapiens, Rattus norvegicus, Felis catus]; kidney [Rattus norvegicus, Bos taurus]; liver [Rattus norvegicus, Bos taurus, Felis catus, Oncorhynchus mykiss]
Temperature optimum: 31 °C [Rattus norvegicus]
Application: medicine (enzyme activity increases in the brains of Huntington disease victims) [Homo sapiens]
Names used: 3-hydroxyanthranilic acid dioxygenase [Homo sapiens]; 3HAO [Rattus norvegicus, Bos taurus, Felis catus, Oncorhynchus mykiss]